Pathway: phosphatidylglycerol biosynthesis
Organism: Salmonella typhimurium (strain LT2 / SGSC1412 / ATCC 700720)

Class: Phospholipid metabolism

Sub-pathway: phosphatidylglycerol from CDP-diacylglycerol
Step 1 of 2: CDP-diacylglycerol--glycerol-3-phosphate 3-phosphatidyltransferase, gene pgsA (STM1945), UniProt Q7CQB9, EC 2.7.8.5
  a CDP-1,2-diacyl-sn-glycerol + sn-glycerol 3-phosphate = a 1,2-diacyl-sn-glycero-3-phospho-(1'-sn-glycero-3'-phosphate) + CMP + H(+) [RHEA:12593]
  Location: Cell inner membrane; Multi-pass membrane protein
  Evidence for the pathway: by sequence model
